Kinetic measurements of one enzymatic reaction
Aspergillus oryzae: aspartyl aminopeptidase (EC 3.4.11.21), dapA (Q2UPZ7). Source: Efficient production and partial characterization of aspartyl aminopeptidase from Aspergillus oryzae (PMID 18828788).
  - forward direction; tissue mycelium; rate law Michaelis-Menten; recombinant; pH 7.5, 30 °C; Km(Aspartic acid-p-nitroanilide) 0.00078 ± 5e-05 M, Vmax 7.4e-05 katal g^-1, concentration(Aspartic acid-p-nitroanilide) 0 to 0.001 M
Bacillus subtilis: bacterial leucyl aminopeptidase (EC 3.4.11.10).
  - forward direction; recombinant; pH 8, 30 °C; concentration(Aspartic acid-p-nitroanilide) 0.01 M, kcat 2.5e-05 s^-1

Reaction: H2O + Aspartic acid-p-nitroanilide <-> L-Aspartate + 4-Nitroaniline (SABIO-RK)